Steap2 (MGI:MGI:1921301)
GO-CAM causal activity model. Organism: Mus musculus.

Annotated activities:
- Steap2 has cupric reductase (NADH) activity [PMID 16609065]
- Steap2 has ferric-chelate reductase (NADPH) activity [PMID 16609065]
- Steap2 acts causally upstream of or within copper ion import across plasma membrane [PMID 16609065]
- Steap2 acts causally upstream of or within copper ion import [PMID 16609065]
- Steap2 acts causally upstream of or within iron ion import across plasma membrane [PMID 16609065]
Other statements:
- Steap2 (located in endosome) [PMID 16609065]
- Steap2 (located in plasma membrane) [PMID 16609065]